Organism: Vibrio vulnificus (strain CMCP6)

Member: Uronate isomerase, gene uxaC (VV2_1070), UniProt Q8D556, EC 5.3.1.12
  D-glucuronate = D-fructuronate [RHEA:13049]
  aldehydo-D-galacturonate = keto-D-tagaturonate [RHEA:27702]
  Evidence for the pathway: by sequence model
Member: Mannonate dehydratase, gene uxuA (VV2_1064), UniProt Q8D562, EC 4.2.1.8
  D-mannonate = 2-dehydro-3-deoxy-D-gluconate + H2O [RHEA:20097]
  Cofactors: Fe(2+), Mn(2+)
  Function: Catalyzes the dehydration of D-mannonate.
  Evidence for the pathway: by sequence model

Pathway: pentose and glucuronate interconversion (carbohydrate metabolism) in Vibrio vulnificus (strain CMCP6).
